# Glucosyl ceramide (d15:1(4E))

SwissLipids class SLM:000399775.
Abbreviation: GlcCer(d15:1(4E))
Synonyms: N-acyl-1-O-beta-D-glucosyl-pentadecasphing-4-enine
Parent class: Hexosyl ceramide
Formula: C22H40NO8R
SMILES: CCCCCCCCCC\C=C\[C@@H](O)[C@H](CO[C@@H]1O[C@H](CO)[C@@H](O)[C@H](O)[C@H]1O)NC([*])=O
ChEBI: CHEBI:83182
Lipid structures in the class: 85